# SCNN1B
Type: protein
Organism: Homo sapiens
Identifier: P51168
Protein name: Epithelial sodium channel subunit beta

Curated causal relations that act on it:
1. ERK1/2 (protein family: MAPK3, MAPK1) destabilizes SCNN1B by phosphorylation.
  Evidence (PMID 11805112; in vitro; inferred from 70% family members): Using a number of different approaches it was demonstrated that the protein kinase acting on betaThr-613 and gammaThr-623 is the extracellular regulated kinase (ERK). It is suggested that an ERK-mediated phosphorylation of betaThr-613 and gammaThr-623 down-regulates the channel by facilitating its interaction with Nedd4.
2. Gbeta (protein family: GNB5, GNB3, GNB1, GNB2, GNB4) destabilizes SCNN1B by phosphorylation.
  Evidence (PMID 11805112; in vitro; inferred from 70% family members): Using a number of different approaches it was demonstrated that the protein kinase acting on betaThr-613 and gammaThr-623 is the extracellular regulated kinase (ERK). It is suggested that an ERK-mediated phosphorylation of betaThr-613 and gammaThr-623 down-regulates the channel by facilitating its interaction with Nedd4.
3. MAPK1 (Mitogen-activated protein kinase 1) destabilizes SCNN1B by phosphorylation at Thr615 (QALPIPGtPPPNYDS).
  Evidence (PMID 11805112; in vitro): Using a number of different approaches it was demonstrated that the protein kinase acting on betaThr-613 and gammaThr-623 is the extracellular regulated kinase (ERK). It is suggested that an ERK-mediated phosphorylation of betaThr-613 and gammaThr-623 down-regulates the channel by facilitating its interaction with Nedd4.
4. MAPK3 (Mitogen-activated protein kinase 3) destabilizes SCNN1B by phosphorylation at Thr615 (QALPIPGtPPPNYDS).
  Evidence (PMID 11805112; in vitro): Using a number of different approaches it was demonstrated that the protein kinase acting on betaThr-613 and gammaThr-623 is the extracellular regulated kinase (ERK). It is suggested that an ERK-mediated phosphorylation of betaThr-613 and gammaThr-623 down-regulates the channel by facilitating its interaction with Nedd4.